Organism: Homo sapiens
Source: PhosphoSitePlus regulatory sites

Modified sites with a known effect (5):
- S534 phosphorylation: QSVDKVTsPTKV___ | function: molecular association, regulation | process: cell motility, induced; cytoskeletal reorganization | protein binding: leupaxin (induced) | PMID 26079947
- S714 phosphorylation: EGVRNIKsMWEKGNV | domain Caldesmon | process: cell motility, altered; cytoskeletal reorganization | PMID 16800003; 20128924
- S744 phosphorylation: GLKVGVSsRINEWLT | domain Caldesmon | process: cell motility, altered; cytoskeletal reorganization | PMID 16800003; 20128924
- S759 phosphorylation: KTPDGNKsPAPKPSD | domain Caldesmon | function: molecular association, regulation; intracellular localization; protein conformation | process: cell motility, altered; cytoskeletal reorganization | protein binding: ACTA1 (disrupted) | PMID 11983427; 16289153; 20128924
- S789 phosphorylation: QSVDKVTsPTKV___ | function: intracellular localization | process: cell motility, altered; cytoskeletal reorganization | PMID 16289153; 17562849; 20128924

Protein: CALD1 (caldesmon 1)
Protein type: Actin-binding
UniProt: Q05682
